MNXR185562: reaction in the MetaNetX namespace

Reaction: S-adenosyl-L-homocysteine = S-adenosyl-L-methionine + glutathione
Not balanced or not checked.
Compounds:
- S-adenosyl-L-homocysteine (MNXM1102167; chebi:57856), C14H20N6O5S, charge 0, SMILES NC1=NC=NC2=C1N=CN2[C@@H]1O[C@H](CSCC[C@H]([NH3+])C(=O)[O-])[C@@H](O)[C@H]1O
- S-adenosyl-L-methionine (MNXM1363767; chebi:59789), C15H23N6O5S, charge 1, SMILES C[S+](CC[C@H]([NH3+])C(=O)[O-])C[C@H]1O[C@@H](N2C=NC3=C2N=CN=C3N)[C@H](O)[C@@H]1O
- glutathione (MNXM490899; chebi:57925), C10H16N3O6S, charge -1, SMILES [NH3+][C@@H](CCC(=O)N[C@@H](CS)C(=O)NCC(=O)[O-])C(=O)[O-]

The same reaction in each source database:
- ModelSEED rxn44141: S-Adenosyl-L-methionine + GSH = S-Adenosyl-homocysteine + H+
